Curated chemical-gene interactions, Comparative Toxicogenomics Database
Organism: organism not stated

Interactions in context:
- the compound binds to and results in decreased activity of OPRM1 protein (PMID 11520128, 7870991)

Compound: cyprodime (MeSH C058450)
